Candidate Homo sapiens genes, from OCR of the figure and alias matching: C3, C2, C1S, CFI, CR1, CFH, C5, CS

Caption: Complement pathways. There are three well-recognized pathways of complement activation; (1) the classical pathway, (2) the lectin pathway, and (3) the alternative pathway. The classical and lectin pathways are activated when specific triggers are recognized by host pattern-recognition receptors while the alternative pathway is constitutively active. Activation of all there pathways ultimately leads to generation of a C3 convertase (C4b.C2a for the classical and lectin pathways and C3b·B for the alternative pathway), which cleave C3 to generate C3a and C3b. C3a is an anaphylatoxin. C3b is quickly inactivated when it lands on a healthy host cell but triggers a rapid amplification loop when it binds to a pathogen or altered host cell. C3b also complexes with the C3 convertases to form the C5 convertases (C4b·C2a·C3b and C3b·Bb·C3b) that cleave C5 into C5a (an anaphylatoxin) and C5b. C5b combines with C6-9 to form C5b-9, also called the membrane attack complex (MAC). Regulatory factors including decay accelerating factor (DAF, CD55), CD59, factor H (CFH), factor I (CFI), membrane cofactor protein (MCP) and C3b/C4b receptor 1 (CR1) act at various stages of the cascade to control complement activation.
Paper: Complement in the Pathophysiology of the Antiphospholipid Syndrome. Shruti Chaturvedi, et al. Front Immunol. 2019;10:449. PMC6426753, Figure 1
Pathway figure: Complement pathways
